Organism: Homo sapiens

Ligands in cell-cell communication lists:
AIMP1 (Aminoacyl tRNA synthase complex-interacting multifunctional protein 1): listed by NicheNet v1, Qiao 2014; predicted
GPI (Glucose-6-phosphate isomerase): listed by Qiao 2014
MIF (Macrophage migration inhibitory factor): listed by Qiao 2014
PTPRF (Receptor-type tyrosine-protein phosphatase F): listed by NicheNet v1; predicted
TGFB1 (Transforming growth factor beta-1 proprotein): listed by NicheNet v1; predicted

Receptor: MCC
Protein name: Colorectal mutant cancer protein